adenosylcobinamide-GDP:alpha-ribazole adenosylcobinamide-phosphotransferase
KEGG reaction R11174

Equation:
Adenosine-GDP-cobinamide + N1-(5-Phospho-alpha-D-ribosyl)-5,6-dimethylbenzimidazole <=> GMP + Adenosylcobalamin 5'-phosphate

Compounds:
GMP (C00144, C10H14N5O8P)
N1-(5-Phospho-alpha-D-ribosyl)-5,6-dimethylbenzimidazole (C04778, C14H19N2O7P)
Adenosine-GDP-cobinamide (C06510, C68H97CoN21O21P2)
Adenosylcobalamin 5'-phosphate (C21153, C72H101CoN18O20P2)

Substrate-product pairs:
GMP / Adenosine-GDP-cobinamide (RC00002)
N1-(5-Phospho-alpha-D-ribosyl)-5,6-dimethylbenzimidazole / Adenosylcobalamin 5'-phosphate (RC00078)

Enzymes:
adenosylcobinamide-GDP ribazoletransferase (EC 2.7.8.26)

Orthologs:
adenosylcobinamide-GDP ribazoletransferase (cobS, cobV, K02233): E. coli cobS
